UDP-β-L-rhamnose biosynthesis

Organisms with evidence: Arabidopsis thaliana
Source: PlantCyc 17.0

Identifier: PWY-3261
Pathway class: UDP-sugar Biosynthesis
References: PMID 15020741, 16766693, 11554483

Summary:
General Information: L-Rhamnose is a component of the plant cell wall pectic polysaccharides rhamnogalacturonan I and rhamnogalacturonan II and is also present in diverse secondary metabolites incliding anthocyanins, flavonoids and triterpenoids. Rhamnosyl transferases have been shown to utilize UDP-β-L-rhamnose as the donor substrate [PMID 1939145, 15020741], although in mung bean (Vigna radiata), both dTDP-β-L-Rhamnose and UDP-β-L-rhamnose were reported to act as sugar donors for the rhamnosylation of flavonoids [PMID 13864832]. In general UDP-D-glucose is used in plants rather than dTDP-D-glucose as a precursor in the de novo synthesis of L-rhamnose. Pathway Characteristics: Although the biosynthesis of UDP-L-rhamnose from UDP-D-glucose in Arabidopsis is thought to occur in one step through trifunctional enzymes (see reaction UDP-α-D-glucose + NADPH + H+ = UDP-L-rhamnose + NADP+ + H2O) [PMID 11554483], a second route has been postulated which presumes two enzymatic steps: first the conversion of UDP-D-glucose into UDP-4-keto-6-deoxy-L-mannose via an unidentified UDP-D-glucose-4,6-dehydratase followed by a final conversion to UDP-L-rhamnose via NRS/ER, an enzyme which has been shown to be able to catalyse in vitro the conversion of UDP-4-keto-6-deoxy-L-mannose into UDP-L-rhamnose [PMID 15020741]. To date RHM1 (a paralog of MUM4 which has been postulated to have the trifunctional activity mention hereabove) has been shown to possess a dehydratase domain that can catalyze the conversion of UDP-D-glucose into the reaction intermediate UDP-4-dehydro-6-deoxy-D-glucose; the enzyme could not however be fully expressed in E. coli [PMID 16766693].

Reactions in order:
1. UDP-α-D-glucose => H2O + UDP-4-dehydro-6-deoxy-α-D-glucose (EC 4.2.1.76; UDP-GLUCOSE-46-DEHYDRATASE-RXN)
   enzyme: UDP-glucose 4,6-dehydratase [Arabidopsis thaliana], encoded by RHM3 (AT3G14790); evidence: PMID 17190829, 14671019. Note: The Arabidopsis thaliana genome contains three similar genes that were named RHM1, RHM2 and RHM3. All three genes encode trifunctional proteins that catalyze the three reactions that are required to convert UDP-α-D-glucose to UDP-β-L-rhamnose: UDP-D-glucose 4,6-dehydratase; UDP-4-dehydro-6-deoxy-D-glucose 3,5-epimerase; and UDP-4-dehydro-L-rhamnose 4-reductase. Functional domain analysis showed that the N-terminal region of these proteins is responsible for the first activity, while the C-terminal region carries out the two following activities. Mutations in RHM2 resulted in mucilage defects in seeds, due to defficiency of rhamnogalactan. All three genes were expressed in protease-deficient Saccharomyces cerevisiae yeast cells, and assays performed with the cytoplasmic fraction of the recombinant yeast cells have shown that all three enzymes are trifunctional and catalyze all three functions. Arabidopsis plants deficient in RHM2 contain only 35 to 45% of the wild type-content of rhamnose in their seed mucilage.
   enzyme: UDP-glucose 4,6-dehydratase [Arabidopsis thaliana], encoded by RHM1 (AT1G78570); inhibited by UDP-α-D-xylose, UDP-β-L-rhamnose; evidence: PMID 16766693, 11554483. Note: The dehydratase domain of the Arabidopsis thaliana RHM1 gene was expressed in E. coli and shown to catalyze the conversion of UDP-α-D-glucose into UDP-4-dehydro-6-deoxy-α-D-glucose. Although attempts were made at expressing the full length protein into E. coli, those failed. The RHM1 protein, along with its paralogs MUM4 and RHM3, have been postulated to be trifunctional protein catalyzing the reaction UDP-α-D-glucose + NADPH + H+ => UDP-β-L-rhamnose + NADP+ + H2O; this remains speculative and has never been proven in vitro or in vivo. It is however said in the literature that RHM1 was shown to convert UDP-L-rhamnose (Link, B. and Reiter, W.-D., unpublished results in ). Mutant studies of RHM1 and its paralog however demonstrate that rhamnose biosynthesis is affected in those mutants [PMID 14671019, 16766693]. RHM1 belongs to a subclass of the NAD(P)-dependent short-chain dehydrogenase/reductase family of enzymes.
   enzyme: UDP-glucose 4,6-dehydratase [Arabidopsis thaliana], encoded by MUM4 (AT1G53500); evidence: PMID 11554483, 14701918, 15134748, 14671019. Note: Arabidopsis plants deficient in MUM4 only contain 35 to 45% of the wild type-content of rhamnose in their seed mucilage. This enzyme, the gene of which has very high sequence similarity to bacterial rhamnose synthesis genes, is postulated to have UDP-4-keto-6-deoxy-D-glucose 3,5-epimerase-4-reductase activity and can catalyze the conversion of UDP-D-glucose into UDP-L-rhamnose. This observation is corroborated by the heterologous expression of a MUM4 paralog, RHM1, in E.coli which resulted in an enzyme fraction which converts UDP-D-glucose into a product that comigrates with rhamnose. The enzyme has not been purified at the time of this review and further analysis is required to confirm its catalytic activity. MUM4 has two paralogs in Arabidopsis: RHM1 and RHM3.
2. UDP-4-dehydro-6-deoxy-α-D-glucose <=> UDP-4-dehydro-β-L-rhamnose (EC 5.1.3; RXN-18332)
   enzyme: UDP-4-dehydro-6-deoxy-α-D-glucose 3,5-epimerase [Arabidopsis thaliana], encoded by RHM3 (AT3G14790); evidence: PMID 17190829, 14671019. Note: The Arabidopsis thaliana genome contains three similar genes that were named RHM1, RHM2 and RHM3. All three genes encode trifunctional proteins that catalyze the three reactions that are required to convert UDP-α-D-glucose to UDP-β-L-rhamnose: UDP-D-glucose 4,6-dehydratase; UDP-4-dehydro-6-deoxy-D-glucose 3,5-epimerase; and UDP-4-dehydro-L-rhamnose 4-reductase. Functional domain analysis showed that the N-terminal region of these proteins is responsible for the first activity, while the C-terminal region carries out the two following activities. Mutations in RHM2 resulted in mucilage defects in seeds, due to defficiency of rhamnogalactan. All three genes were expressed in protease-deficient Saccharomyces cerevisiae yeast cells, and assays performed with the cytoplasmic fraction of the recombinant yeast cells have shown that all three enzymes are trifunctional and catalyze all three functions. Arabidopsis plants deficient in RHM2 contain only 35 to 45% of the wild type-content of rhamnose in their seed mucilage.
   enzyme: UDP-4-dehydro-6-deoxy-α-D-glucose 3,5-epimerase [Arabidopsis thaliana], encoded by RHM1 (AT1G78570); evidence: PMID 16766693, 11554483. Note: The dehydratase domain of the Arabidopsis thaliana RHM1 gene was expressed in E. coli and shown to catalyze the conversion of UDP-α-D-glucose into UDP-4-dehydro-6-deoxy-α-D-glucose. Although attempts were made at expressing the full length protein into E. coli, those failed. The RHM1 protein, along with its paralogs MUM4 and RHM3, have been postulated to be trifunctional protein catalyzing the reaction UDP-α-D-glucose + NADPH + H+ => UDP-β-L-rhamnose + NADP+ + H2O; this remains speculative and has never been proven in vitro or in vivo. It is however said in the literature that RHM1 was shown to convert UDP-L-rhamnose (Link, B. and Reiter, W.-D., unpublished results in ). Mutant studies of RHM1 and its paralog however demonstrate that rhamnose biosynthesis is affected in those mutants [PMID 14671019, 16766693]. RHM1 belongs to a subclass of the NAD(P)-dependent short-chain dehydrogenase/reductase family of enzymes.
   enzyme: UDP-4-dehydro-6-deoxy-α-D-glucose 3,5-epimerase [Arabidopsis thaliana], encoded by MUM4 (AT1G53500); evidence: PMID 11554483, 14701918, 15134748, 14671019. Note: Arabidopsis plants deficient in MUM4 only contain 35 to 45% of the wild type-content of rhamnose in their seed mucilage. This enzyme, the gene of which has very high sequence similarity to bacterial rhamnose synthesis genes, is postulated to have UDP-4-keto-6-deoxy-D-glucose 3,5-epimerase-4-reductase activity and can catalyze the conversion of UDP-D-glucose into UDP-L-rhamnose. This observation is corroborated by the heterologous expression of a MUM4 paralog, RHM1, in E.coli which resulted in an enzyme fraction which converts UDP-D-glucose into a product that comigrates with rhamnose. The enzyme has not been purified at the time of this review and further analysis is required to confirm its catalytic activity. MUM4 has two paralogs in Arabidopsis: RHM1 and RHM3.
3. UDP-4-dehydro-β-L-rhamnose + NADPH + H+ => UDP-β-L-rhamnose + NADP+ (EC 1.1.1; RXN-10740)
   enzyme: UDP4-dehydro-β-L-rhamnose 4-reductase [Arabidopsis thaliana], encoded by RHM3 (AT3G14790); evidence: PMID 17190829, 14671019. Note: The Arabidopsis thaliana genome contains three similar genes that were named RHM1, RHM2 and RHM3. All three genes encode trifunctional proteins that catalyze the three reactions that are required to convert UDP-α-D-glucose to UDP-β-L-rhamnose: UDP-D-glucose 4,6-dehydratase; UDP-4-dehydro-6-deoxy-D-glucose 3,5-epimerase; and UDP-4-dehydro-L-rhamnose 4-reductase. Functional domain analysis showed that the N-terminal region of these proteins is responsible for the first activity, while the C-terminal region carries out the two following activities. Mutations in RHM2 resulted in mucilage defects in seeds, due to defficiency of rhamnogalactan. All three genes were expressed in protease-deficient Saccharomyces cerevisiae yeast cells, and assays performed with the cytoplasmic fraction of the recombinant yeast cells have shown that all three enzymes are trifunctional and catalyze all three functions. Arabidopsis plants deficient in RHM2 contain only 35 to 45% of the wild type-content of rhamnose in their seed mucilage.
   enzyme: UDP4-dehydro-β-L-rhamnose 4-reductase [Arabidopsis thaliana], encoded by RHM1 (AT1G78570); evidence: PMID 16766693, 11554483. Note: The dehydratase domain of the Arabidopsis thaliana RHM1 gene was expressed in E. coli and shown to catalyze the conversion of UDP-α-D-glucose into UDP-4-dehydro-6-deoxy-α-D-glucose. Although attempts were made at expressing the full length protein into E. coli, those failed. The RHM1 protein, along with its paralogs MUM4 and RHM3, have been postulated to be trifunctional protein catalyzing the reaction UDP-α-D-glucose + NADPH + H+ => UDP-β-L-rhamnose + NADP+ + H2O; this remains speculative and has never been proven in vitro or in vivo. It is however said in the literature that RHM1 was shown to convert UDP-L-rhamnose (Link, B. and Reiter, W.-D., unpublished results in ). Mutant studies of RHM1 and its paralog however demonstrate that rhamnose biosynthesis is affected in those mutants [PMID 14671019, 16766693]. RHM1 belongs to a subclass of the NAD(P)-dependent short-chain dehydrogenase/reductase family of enzymes.
   enzyme: UDP4-dehydro-β-L-rhamnose 4-reductase [Arabidopsis thaliana], encoded by MUM4 (AT1G53500); evidence: PMID 11554483, 14701918, 15134748, 14671019. Note: Arabidopsis plants deficient in MUM4 only contain 35 to 45% of the wild type-content of rhamnose in their seed mucilage. This enzyme, the gene of which has very high sequence similarity to bacterial rhamnose synthesis genes, is postulated to have UDP-4-keto-6-deoxy-D-glucose 3,5-epimerase-4-reductase activity and can catalyze the conversion of UDP-D-glucose into UDP-L-rhamnose. This observation is corroborated by the heterologous expression of a MUM4 paralog, RHM1, in E.coli which resulted in an enzyme fraction which converts UDP-D-glucose into a product that comigrates with rhamnose. The enzyme has not been purified at the time of this review and further analysis is required to confirm its catalytic activity. MUM4 has two paralogs in Arabidopsis: RHM1 and RHM3.

Genes (3): RHM3, RHM1, MUM4
